SEZ6L (Homo sapiens): relations recorded in Comparative Toxicogenomics Database
This database curates links between chemicals and genes. Its gene-to-gene pairs are inferred by rule, often only because both genes are linked to the same chemical, so the cited papers may not show a direct effect.

SEZ6L has its expression controlled by NOG [PMID 27188386]; TP53 [PMID 15016801].
SEZ6L has its state changed by ABCB1 [PMID 25728017, 28903495]; ALAD [PMID 16341691, 19515364, 20510440, 28903495, 30025905, 30081045]; ALDH2 [PMID 28212632, 28903495]; BACH1 [PMID 28903495, 36096218]; GCLM [PMID 25728017, 28903495]; GSTT1 [PMID 25728017, 28903495]; HECTD4 [PMID 28212632, 28903495]; MT2A [PMID 22005883, 28903495]; MYL2 [PMID 28212632, 28903495]; SLC11A2 [PMID 25483413, 28903495]; SLC4A7 [PMID 17687451, 28903495]; STIM1 [PMID 24953315, 28903495]; TRPC1 [PMID 24953315, 28903495]; VDR [PMID 19515364, 20692022, 23433214, 28903495].
SEZ6L is affected by 3,3',5,5'-tetrabromobisphenol A [PMID 31326446]; 5-fluorouracil; Zinc deficiency [PMID 18356318]; aflatoxin B1 [PMID 27153756]; all-trans-retinoic acid [PMID 21934132, 23724009]; atrazine [PMID 22378314, 22982499]; benzo[a]pyrene [PMID 27901495]; benzo[e]pyrene [PMID 30157460]; cobalt dichloride [PMID 17553155]; dorsomorphin [PMID 27188386]; doxorubicin [PMID 29803840]; formaldehyde [PMID 27905399]; lead(0) [PMID 28903495]; methapyrilene [PMID 30157460]; nickel atom [PMID 24768652, 25583101]; phenylmercury acetate [PMID 26272509, 27188386]; rotenone [PMID 29955902]; silicon dioxide [PMID 23806026]; sodium arsenite [PMID 28589171]; triclosan [PMID 30510588]; valproic acid [PMID 28001369]; vorinostat [PMID 27188386].